D-tagatose 6-phosphate degradation in Staphylococcus aureus (strain NCTC 8325 / PS 47)

Class: Carbohydrate metabolism

Sub-pathway: D-glyceraldehyde 3-phosphate and glycerone phosphate from D-tagatose 6-phosphate
Step 1 of 2: Tagatose-6-phosphate kinase, gene lacC (SAOUHSC_02453), UniProt P0A0B9, EC 2.7.1.144
  D-tagatofuranose 6-phosphate + ATP = D-tagatofuranose 1,6-bisphosphate + ADP + H(+) [RHEA:12420]
  Evidence for the pathway: by sequence model
Step 2 of 2: Tagatose 1,6-diphosphate aldolase, gene lacD (SAOUHSC_02452), UniProt P0A011, EC 4.1.2.40
  D-tagatofuranose 1,6-bisphosphate = D-glyceraldehyde 3-phosphate + dihydroxyacetone phosphate [RHEA:22948]
